MNXR206062: reaction in the MetaNetX namespace

Reaction: D-mannopyranuronic acid [side 1] = D-mannopyranuronic acid [side 2]
Mass and charge balanced. Transport between compartments.
Compounds:
- D-mannopyranuronic acid (MNXM1105766; chebi:79047), C6H10O7, charge 0, SMILES O=C(O)[C@H]1OC(O)[C@@H](O)[C@@H](O)[C@@H]1O

The same reaction in each source database:
- VMH MANNURtex: D-Mannuronic acid [extracellular] => D-Mannuronic acid [periplasm]
